Protein complexes predicted from mass spectrometry experiments, hu.MAP 3.0, confidence level 3 of 6 (1 is the highest)
Organism: Homo sapiens
Each line gives the genes, then the name.

MYC, ARNT, SIM2, FOXR2 -> Complex 08160.1
EIF1AX, RACK1, WIPI1 -> Complex 08161.1
FZD5, OTUD6A, SLC35B4, GPR21, XKR8 -> Complex 08162.1
TK2, GSTK1 -> Complex 08163.1
NDUFA1, NDUFB2, NDUFV2, FAM185A, NDUFAF2, DNAJC30 -> Complex 08164.1
KDM1A, EEF1AKMT4-ECE2, RCOR2, OVOL2, HMG20B -> Complex 08165.1
ATP6V0C, SLC14A1, VMA21, CYBRD1, KIAA2013, VMA12, ATP6V0D2, GPRC5A, VMA22, ATP6V0A4 -> Complex 08166.1
SCD, ABCB7, ACSL3, CDS2, RPN1, KDELR1, TMEM33, UBE2G2, UBE3C, TRAM1, LPCAT1, HM13, ERGIC1, SLC67A1, PGAP4, TMEM126A, SLC38A1, HEATR1, CLN6, HACD3, DHCR7, AMFR, AUP1, CEPT1 -> Complex 08167.1
KRAS, IGFBP5 -> Complex 08168.1
TEAD1, TEAD4, TEAD2 -> Complex 08169.1
MYBL1, MYBL2, LIN52, LIN9, LIN54, LIN37, TESMIN -> Complex 08170.1
DNMT1, FEN1, RTF2 -> Complex 08171.1
CAMK1D, QPCTL -> Complex 08172.1
ZBED1, PDZK1, SH2D5, SLC19A3, ASNSD1 -> Complex 08173.1
DNTTIP2, PHF8 -> Complex 08174.1
KCTD2, TMEM45A, KCTD5, KCND2 -> Complex 08175.1
PI4KA, HYCC1, DECR2 -> Complex 08176.1
TNPO2, ARMCX6 -> Complex 08177.1
SELENOT, CPLX4, GPR137, IPPK, GPR108 -> Complex 08178.1
PLD2, TUBB4A, TUBB, FAS, CAD, DNAJA1, ARL2, RPS27, TUBA1B, TUBA4A, CDC42EP1, TUBB3, TUBB2A, CAPS, TUBB8, EML6, TUBA1A, TTC5, MADD, TBCD, TUBB6, TUBB2B, TUBA4B, TCP11L1 -> Complex 08179.1
PABPN1, APOBEC3B -> Complex 08180.1
BCL2L11, BAX, BCL2L1, BIK, BAK1, BCL2L15, BBC3 -> Complex 08181.1
ATP6V0E1, ATP6AP2, ATP6V0C, AQP5, SLC14A1, TCIRG1, VMA21, KIAA2013, VMA12, ATP6V0D2, VMA22, ATP6V0A4, ATP6V0A2 -> Complex 08182.1
HGSNAT, TMEM219, NRN1 -> Complex 08183.1
PTAFR, EIF2B2, EIF2B5, EXOG -> Complex 08184.1
FHL1, ZNF784 -> Complex 08185.1
EIF4A3, CCDC9 -> Complex 08186.1
SHMT1, SHMT2 -> Complex 08187.1
TCF3, MYF6, ID1, ID2, NHLH2, ASCL4, TWIST2, FERD3L, TCF12 -> Complex 08188.1
GTPBP1, DUSP19 -> Complex 08189.1
TMEM115, MANEAL, SLC22A9, LMF2, ELOVL2, PAQR5 -> Complex 08190.1
BMP8B, NPTX1 -> Complex 08191.1
ORMDL3, SLC2A12, CHST11 -> Complex 08192.1
POLB, XRCC1, LIG3, APTX, PNKP, TDP1 -> Complex 08193.1
ME2, TST, TMEM184A -> Complex 08194.1
DHX15, ZNF346 -> Complex 08195.1
MATN4, MATN1, VPS33B, VIPAS39 -> Complex 08196.1
TFCP2, ANKRD29, TFCP2L1 -> Complex 08197.1
LIN7A, CASK, DLG4, APBA1, DLG1, MPP3, MPP2, KIF26B, MPP7, PXDC1, ARHGEF26, CRB3, LIN7B, LIN7C, PALS2 -> Complex 08198.1
AHCYL1, NOS1AP, PIP4K2A, AFF3, UBE2H, PIP4K2B, GRM3, MEX3C, MEX3B, PLCD3, PIP4K2C, PNISR, LENG8, DIP2C -> Complex 08199.1
